Drug: Hydroxocobalamin (JAN/USP/INN)
KEGG drug D01027
Also called: AlphaRedisol (TN); Cyanokit (TN)

[Properties]
  Formula: C62H89CoN13O15P
  Exact mass: 1345.5671
  Mol weight: 1346.35

[Efficacy]
  Anti-anemic, Hematopoietic, Supplement (vitamin B12)

[Diseases]
  Cyanide poisoning

[Interactions]
  DDI search

[Classification]
  Anatomical Therapeutic Chemical (ATC) classification > B BLOOD AND BLOOD FORMING ORGANS > B03 ANTIANEMIC PREPARATIONS > B03B VITAMIN B12 AND FOLIC ACID > B03BA Vitamin B12 (cyanocobalamin and analogues) > B03BA03 Hydroxocobalamin
  Anatomical Therapeutic Chemical (ATC) classification > V VARIOUS > V03 ALL OTHER THERAPEUTIC PRODUCTS > V03A ALL OTHER THERAPEUTIC PRODUCTS > V03AB Antidotes > V03AB33 Hydroxocobalamin
  Risk category of Japanese OTC drugs > Third-class OTC drugs > Inorganic and organic chemicals > Cyanocobalamin
  New drug approvals in Europe [br08329.html] > European public assessment reports (EPAR) authorised medicine

[Comment]
  Same as: C08230
  ATC code: B03BA03 V03AB33
  Chemical structure group: DG00175
  Product (DG00175): D01027<US> D02707<JP/US>
  Product (mixture): D08749<JP>

[Cross-references]
  CAS: 13422-51-0
  PubChem: 7848090
  NIKKAJI: J2.206.660I
